# TsrR regulon

Organism: Shewanella putrefaciens CN-32
Source: RegPrecise 3
Regulator type: Transcription factor
Size: 12 genes in 2 operons
Method: comparative genomics reconstruction; positions are relative to the first gene's start codon

Regulated operons:
Operon tsrA-tsrB-tsrC-tsrD-tsrG-tsrH-tsrI-tsrY-tsrR
  Sites: TTTTTTTTATAACTAAAACAGG at -253 (score 5.8); GCTTTTTTACTTCTAAAAAACA at -232 (score 6)
  tsrA (Sputcn32_3364): Predicted thiosulfate respiratory reductase, cytochrome c-552/4 subunit TsrA
  tsrB (Sputcn32_3363): Predicted thiosulfate respiratory reductase, rhodanese domain protein TsrB
  tsrC (Sputcn32_3362): Predicted thiosulfate respiratory reductase maturation protein TsrC, peptidyl-prolyl cis-trans isomerase
  tsrD (Sputcn32_3361): Predicted thiosulfate respiratory reductase maturation protein TsrD, cytochrome c-type heme lyase
  tsrG (Sputcn32_3360): Predicted thiosulfate respiratory reductase maturation protein, outer-membrane lipoprotein TsrG
  tsrH (Sputcn32_3359): Predicted thiosulfate respiratory reductase maturation protein TsrH
  tsrI (Sputcn32_3358): Predicted thiosulfate respiratory reductasematuration protein TsrI (ATPase)
  tsrY (Sputcn32_3357): Predicted thiosulfate respiratory reductase maturation transmembrane protein TsrJ
  tsrR (Sputcn32_3356): Predicted transcriptional regulator, winged HTH domain
Operon ccmF-2-ccmL-ccmH
  Sites: TGTTTTTTAGAAGTAAAAAAGC at -334 (score 6); CCTGTTTTAGTTATAAAAAAAA at -313 (score 5.8)
  ccmF-2 (Sputcn32_3365): Cytochrome c heme lyase subunit CcmF
  ccmL (Sputcn32_3366): Cytochrome c heme lyase subunit CcmL
  ccmH (Sputcn32_3367): Thioredoxin

Biological process: Thiosulfate reduction
Effector: Thiosulfate
Regulator family: [Other]
Regulator locus tag: Sputcn32_3356
Regulog: TsrR - Shewanellaceae
